# COVID-19 vaccine (Ad26.COV2-S [recombinant])
KEGG drug D12129
Also called: Janssen COVID-19 vaccine; Ad26.COV2.S; Covid-19 vaccine Janssen (TN); Jcovden (TN)

Efficacy
  Active immunization (SARS-CoV-2)

Diseases
  Prevention of COVID-19

Targets
  SARS-CoV-2 spike glycoprotein

Pathways of the targets
  Viral genome structure (ko03230)
  Virion - Coronavirus (ko03262)
  Coronavirus disease - COVID-19 (ko05171)

Networks
  SARS coronavirus 2 (SARS-CoV-2) (nt06171)

Class
  Antiviral
  DG03172  COVID-19 vaccine

Classification
  Anatomical Therapeutic Chemical (ATC) classification > J ANTIINFECTIVES FOR SYSTEMIC USE > J07 VACCINES > J07B VIRAL VACCINES > J07BN Covid-19 vaccines > J07BN02 Covid-19, viral vector, non-replicating
  USP drug classification > Immunological Agents > Vaccines > COVID-19 > COVID-19 Vaccine (Subunit)
  Drug groups > Antiviral > DG03172  COVID-19 vaccine
  New drug approvals in the USA [br08319.html] > New molecular entities and new therapeutic biological products
  New drug approvals in Europe [br08329.html] > European public assessment reports (EPAR) authorised medicine
  New drug approvals in Japan [br08318.html] > Drugs with new active ingredients
  New drug approvals in the USA, Europe and Japan [br08328.html] > Approval dates by FDA, EMA and PMDA

Comment
  ATC code: J07BN02

Cross-references
  PubChem: 497620542
